SPDEF (Homo sapiens): relations recorded in PhosphoSitePlus

SPDEF has its phosphorylation controlled by CDK11A [PMID 26885618].